Organism: Mus musculus

Receptors in cell-cell communication lists:
Cd44 (CD44 antigen): listed by Baccin 2020, Cain 2020, CellChatDB v2, CellTalkDB, ConnectomeDB2025, LIANA mouse consensus, Skelly 2018; COLLAGEN signalling; ecm-receptor; KEGG: mmu04512; inferred from the human pair; ecm ligand; curators' verdict: correct; PMID 1730778
Cd93 (Complement component C1q receptor): listed by Baccin 2020, Cain 2020, CellTalkDB, LIANA mouse consensus, OmniPath ligrecextra, Skelly 2018; ecm ligand; curators' verdict: correct; PMID 1377218
Itga2 (Integrin alpha-2): listed by Cain 2020, CellTalkDB, ConnectomeDB2025, OmniPath ligrecextra, Skelly 2018; inferred from the human pair; stimulation; PMID 23132859, 16043429, 33026975, 2156854, 17485091
Itgb1 (Integrin beta-1): listed by Cain 2020, CellTalkDB, ConnectomeDB2025, OmniPath ligrecextra, Skelly 2018; inferred from the human pair; stimulation; PMID 9669995, 10464311, 31987794, 9685391, 30632962
Cd36 (Platelet glycoprotein 4): listed by Baccin 2020, LIANA mouse consensus, OmniPath ligrecextra, Skelly 2018; ecm ligand; curators' verdict: correct; PMID 10772928
Flt4 (Vascular endothelial growth factor receptor 3): listed by Cain 2020, LIANA mouse consensus, OmniPath ligrecextra, Skelly 2018; PMID 32196115
Itga1 (Integrin alpha-1): listed by Cain 2020, ConnectomeDB2025, OmniPath ligrecextra, Skelly 2018; inferred from the human pair; stimulation; PMID 16043429, 32196115
Itga2b (Integrin alpha-IIb): listed by Cain 2020, LIANA mouse consensus, OmniPath ligrecextra, Skelly 2018; stimulation; PMID 11359786
Itgb3 (Integrin beta-3): listed by Cain 2020, LIANA mouse consensus, OmniPath ligrecextra, Skelly 2018; stimulation; PMID 1693626
Gp6 (Platelet glycoprotein VI): listed by CellChatDB v2, ConnectomeDB2025, LIANA mouse consensus; COLLAGEN signalling; ecm-receptor; KEGG: mmu04512; inferred from the human pair; PMID 10961879
Itga11 (Integrin alpha-11): listed by Cain 2020, ConnectomeDB2025, Skelly 2018; inferred from the human pair; PMID 10464311, 30632962
Itgav (Integrin alpha-V): listed by Cain 2020, OmniPath ligrecextra, Skelly 2018; stimulation; PMID 1693626
Sdc1 (Syndecan-1): listed by CellChatDB v2, LIANA mouse consensus, OmniPath ligrecextra; COLLAGEN signalling; ecm-receptor; KEGG: mmu04512; stimulation; PMID 1969657
Itga1+Itgb1: listed by CellChatDB v2, LIANA mouse consensus; COLLAGEN signalling; ecm-receptor; KEGG: mmu04512
Itga10+Itgb1: listed by CellChatDB v2, LIANA mouse consensus; COLLAGEN signalling; ecm-receptor; KEGG: mmu04512
Itga11+Itgb1: listed by CellChatDB v2, LIANA mouse consensus; COLLAGEN signalling; ecm-receptor; KEGG: mmu04512
Itga2+Itgb1: listed by CellChatDB v2, LIANA mouse consensus; COLLAGEN signalling; ecm-receptor; KEGG: mmu04512
Itga3+Itgb1: listed by CellChatDB v2, LIANA mouse consensus; COLLAGEN signalling; ecm-receptor; KEGG: mmu04512
Itga9+Itgb1: listed by CellChatDB v2, LIANA mouse consensus; COLLAGEN signalling; ecm-receptor; KEGG: mmu04512
Itgav+Itgb8: listed by CellChatDB v2, LIANA mouse consensus; COLLAGEN signalling; ecm-receptor; KEGG: mmu04512
Sdc4 (Syndecan-4): listed by CellChatDB v2, OmniPath ligrecextra; COLLAGEN signalling; ecm-receptor; KEGG: mmu04512; stimulation
A0A0B4J1F0: listed by OmniPath ligrecextra; stimulation; PMID 32196115, 10464311, 30632962
A2APM2: listed by OmniPath ligrecextra; stimulation; PMID 1730778
Ddr1 (Epithelial discoidin domain-containing receptor 1): listed by ConnectomeDB2025; inferred from the human pair; PMID 16440311, 9659899, 9659900
Ddr2 (Discoidin domain-containing receptor 2): listed by ConnectomeDB2025; inferred from the human pair; PMID 9659899, 9659900
Oscar (Osteoclast-associated immunoglobulin-like receptor): listed by ConnectomeDB2025; inferred from the human pair; PMID 21841309
Scarb1 (Scavenger receptor class B member 1): listed by Cain 2020

Ligand: Col1a2
Protein name: Collagen alpha-2(I) chain